# stan
Organism: Drosophila melanogaster
Protein name: Protocadherin-like wing polarity protein stan

Ligands in cell-cell communication lists:
- Wnt2 (Protein Wnt-2): listed by FlyPhoneDB2; other; moderate rank; prediction
- stan (Protocadherin-like wing polarity protein stan): listed by FlyPhoneDB2; other; high rank; annotation